dimethyl 4-phthalate
Mus musculus, Comparative Toxicogenomics Database, MeSH C004782

Effects on cell and tissue processes:
- dimethyl 4-phthalate inhibits the reaction [Lipopolysaccharides results in increased positive regulation of cell population proliferation], in Spleen, B-Lymphocytes (PMID 32023790)
